OSMR (oncostatin M receptor)
Signalling relations curated in SPIKE. Organism: Homo sapiens.

- Upstream: MIR122 inhibits (-) OSMR. Luciferase activity assay [Tsai 2009, PMID 19296470]